S-adenosyl-L-methionine:glycine N-methyltransferase
KEGG reaction R00367

Equation
S-Adenosyl-L-methionine + Glycine <=> S-Adenosyl-L-homocysteine + Sarcosine

Compounds
* S-Adenosyl-L-methionine (C00019, C15H22N6O5S)
* S-Adenosyl-L-homocysteine (C00021, C14H20N6O5S)
* Glycine (C00037, C2H5NO2)
* Sarcosine (C00213, C3H7NO2)

Substrate-product pairs
* S-Adenosyl-L-methionine / S-Adenosyl-L-homocysteine (RC00003)
* Glycine / Sarcosine (RC00060)

Pathways
* Glycine, serine and threonine metabolism (map00260)
* Cysteine and methionine metabolism (map00270)
* One carbon pool by folate (map00670)
* Metabolic pathways (map01100)

Modules
* Methionine degradation (M00035)

Enzymes
* glycine/sarcosine N-methyltransferase (EC 2.1.1.156)
* glycine/sarcosine/dimethylglycine N-methyltransferase (EC 2.1.1.162)
* glycine N-methyltransferase (EC 2.1.1.20)

Orthologs
* glycine N-methyltransferase (GNMT, K00552): human CNPY3-GNMT, GNMT

Comment
* further methylation of sarcosine to N,N-dimethylglycine (ec 2.1.1.156, see R07243)

Cross-references
* RHEA: 19940
